MLL1-WDR5 complex

Organism: Homo sapiens

Subunits:
Set1/Ash2 histone methyltransferase complex subunit ASH2 (ASH2L, UniProt Q9UBL3). Component of the Set1/Ash2 histone methyltransferase (HMT) complex, a complex that specifically methylates 'Lys-4' of histone H3, but not if the neighboring 'Lys-9' residue is already methylated. As part of the MLL1/MLL complex it is involved in methylation and dimethylation at 'Lys-4' of histone H3. May function as a transcriptional regulator. May play a role in hematopoiesis.
Chromatin complexes subunit BAP18 (BAP18, UniProt Q8IXM2). Component of chromatin complexes such as the MLL1/MLL and NURF complexes.
INO80 complex subunit C (INO80C, UniProt Q6PI98). Proposed core component of the chromatin remodeling INO80 complex which is involved in transcriptional regulation, DNA replication and probably DNA repair.
Chromodomain-helicase-DNA-binding protein 8 (CHD8, UniProt Q9HCK8), EC 3.6.4.12. DNA helicase that acts as a chromatin remodeling factor and regulates transcription. Acts as a transcription repressor by remodeling chromatin structure and recruiting histone H1 to target genes. Suppresses p53/TP53-mediated apoptosis by recruiting histone H1 and preventing p53/TP53 transactivation activity. Acts as a negative regulator of Wnt signaling pathway by regulating beta-catenin (CTNNB1) activity. Negatively regulates CTNNB1-targeted gene expression by being recruited specifically to the promoter regions of several CTNNB1 responsive genes. Involved in both enhancer blocking and epigenetic remodeling at chromatin boundary via its interaction with CTCF. Acts as a suppressor of STAT3 activity by suppressing the LIF-induced STAT3 transcriptional activity. Also acts as a transcription activator via its interaction with ZNF143 by participating in efficient U6 RNA polymerase III transcription.
Transcription factor E2F6 (E2F6, UniProt O75461). Inhibitor of E2F-dependent transcription. Binds DNA cooperatively with DP proteins through the E2 recognition site, 5'-TTTC[CG]CGC-3'. Has a preference for the 5'-TTTCCCGC-3' E2F recognition site. E2F6 lacks the transcriptional activation and pocket protein binding domains. Appears to regulate a subset of E2F-dependent genes whose products are required for entry into the cell cycle but not for normal cell cycle progression. May silence expression via the recruitment of a chromatin remodeling complex containing histone H3-K9 methyltransferase activity. Overexpression delays the exit of cells from the S-phase.
Host cell factor 1 (HCFC1, UniProt P51610). Involved in control of the cell cycle. Also antagonizes transactivation by ZBTB17 and GABP2; represses ZBTB17 activation of the p15(INK4b) promoter and inhibits its ability to recruit p300. Coactivator for EGR2 and GABP2. Tethers the chromatin modifying Set1/Ash2 histone H3 'Lys-4' methyltransferase (H3K4me) and Sin3 histone deacetylase (HDAC) complexes (involved in the activation and repression of transcription, respectively) together. Component of a THAP1/THAP3-HCFC1-OGT complex that is required for the regulation of the transcriptional activity of RRM1. As part of the NSL complex it may be involved in acetylation of nucleosomal histone H4 on several lysine residues. In case of human herpes simplex virus (HSV) infection, HCFC1 forms a multiprotein-DNA complex with the viral transactivator protein VP16 and POU2F1 thereby enabling the transcription of the viral immediate early genes.
Heat shock 70 kDa protein 4 (HSPA4, UniProt P34932)
KAT8 regulatory NSL complex subunit 1 (KANSL1, UniProt Q7Z3B3). As part of the NSL complex it is involved in acetylation of nucleosomal histone H4 on several lysine residues and therefore may be involved in the regulation of transcription.
Ribosomal biogenesis protein LAS1L (LAS1L, UniProt Q9Y4W2). Involved in the biogenesis of the 60S ribosomal subunit. Required for maturation of the 28S rRNA. Functions as a component of the Five Friends of Methylated CHTOP (5FMC) complex; the 5FMC complex is recruited to ZNF148 by methylated CHTOP, leading to desumoylation of ZNF148 and subsequent transactivation of ZNF148 target genes.
Microspherule protein 1 (MCRS1, UniProt Q96EZ8). Modulates the transcription repressor activity of DAXX by recruiting it to the nucleolus. As part of the NSL complex it may be involved in acetylation of nucleosomal histone H4 on several lysine residues. Putative regulatory component of the chromatin remodeling INO80 complex which is involved in transcriptional regulation, DNA replication and probably DNA repair. May also be an inhibitor of TERT telomerase activity.
Maltase-glucoamylase, intestinal (MGAM, UniProt O43451), EC 3.2.1.20; 3.2.1.3. May serve as an alternate pathway for starch digestion when luminal alpha-amylase activity is reduced because of immaturity or malnutrition. May play a unique role in the digestion of malted dietary oligosaccharides used in food manufacturing.
Histone-lysine N-methyltransferase MLL (MLL, UniProt Q03164), EC 2.1.1.43. Histone methyltransferase that plays an essential role in early development and hematopoiesis. Catalytic subunit of the MLL1/MLL complex, a multiprotein complex that mediates both methylation of 'Lys-4' of histone H3 (H3K4me) complex and acetylation of 'Lys-16' of histone H4 (H4K16ac). In the MLL1/MLL complex, it specifically mediates H3K4me, a specific tag for epigenetic transcriptional activation. Has weak methyltransferase activity by itself, and requires other component of the MLL1/MLL complex to obtain full methyltransferase activity. Has no activity toward histone H3 phosphorylated on 'Thr-3', less activity toward H3 dimethylated on 'Arg-8' or 'Lys-9', while it has higher activity toward H3 acetylated on 'Lys-9'. Required for transcriptional activation of HOXA9. Promotes PPP1R15A-induced apoptosis.
Histone acetyltransferase KAT8 (KAT8, UniProt Q9H7Z6), EC 2.3.1.48. Histone acetyltransferase which may be involved in transcriptional activation. May influence the function of ATM. As part of the MSL complex it is involved in acetylation of nucleosomal histone H4 producing specifically H4K16ac. As part of the NSL complex it may be involved in acetylation of nucleosomal histone H4 on several lysine residues. That activity is less specific than the one of the MSL complex.
Proline-, glutamic acid- and leucine-rich protein 1 (PELP1, UniProt Q8IZL8). Coactivator of estrogen receptor-mediated transcription and a corepressor of other nuclear hormone receptors and sequence-specific transcription factors. Plays a role in estrogen receptor (ER) genomic activity when present in the nuclear compartment by activating the ER target genes in a hormonal stimulation dependent manner. Can facilitate ER non-genomic signaling via SRC and PI3K interaction in the cytosol. Plays a role in E2-mediated cell cycle progression by interacting with RB1. May have important functional implications in ER/growth factor cross-talk. Interacts with several growth factor signaling components including EGFR and HRS. Involved in nuclear receptor signaling via its interaction with AR and NR3C1. May promote tumorigenesis via its interaction with and modulation of several oncogenes including SRC, PI3K, STAT3 and EGFR. Plays a role in cancer cell metastasis via its ability to modulate E2-mediated cytoskeleton changes and cell migration via its interaction with SRC and PI3K. Functions as the key stabilizing component of the Five Friends of Methylated CHTOP (5FMC) complex; the 5FMC complex is recruited to ZNF148 by methylated CHTOP, leading to desumoylation of ZNF148 and subsequent transactivation of ZNF148 target genes.
PHD finger protein 20 (PHF20, UniProt Q9BVI0). Methyllysine-binding protein, component of the MOF histone acetyltransferase protein complex. Not required for maintaining the global histone H4 'Lys-16' acetylation (H4K16ac) levels or locus specific histone acetylation, but instead works downstream in transcriptional regulation of MOF target genes (By similarity). As part of the NSL complex it may be involved in acetylation of nucleosomal histone H4 on several lysine residues. Contributes to methyllysine-dependent p53/TP53 stabilization and up-regulation after DNA damage.
U4/U6 small nuclear ribonucleoprotein Prp31 (PRPF31, UniProt Q8WWY3). Involved in pre-mRNA splicing. Required for the assembly of the U4/U5/U6 tri-snRNP complex, one of the building blocks of the spliceosome.
Retinoblastoma-binding protein 5 (RBBP5, UniProt Q15291). In embryonic stem (ES) cells, plays a crucial role in the differentiation potential, particularly along the neural lineage, regulating gene induction and H3 'Lys-4' methylation at key developmental loci, including that mediated by retinoic acid (By similarity). As part of the MLL1/MLL complex, involved in mono-, di- and trimethylation at 'Lys-4' of histone H3. Histone H3 'Lys-4' methylation represents a specific tag for epigenetic transcriptional activation.
E3 ubiquitin-protein ligase RING2 (RNF2, UniProt Q99496), EC 6.3.2.-. E3 ubiquitin-protein ligase that mediates monoubiquitination of 'Lys-119' of histone H2A, thereby playing a central role in histone code and gene regulation. H2A 'Lys-119' ubiquitination gives a specific tag for epigenetic transcriptional repression and participates in X chromosome inactivation of female mammals. May be involved in the initiation of both imprinted and random X inactivation. Essential component of the Polycomb group (PcG) multiprotein PRC1 complex, a complex required to maintain the transcriptionally repressive state of many genes, including Hox genes, throughout development. PcG PRC1 complex act via chromatin remodeling and modification of histones, rendering chromatin heritably changed in its expressibility. E3 ubiquitin- protein ligase activity is enhanced by BMI1/PCGF4. Acts as the main E3 ubiquitin ligase on histone H2A of the PRC1 complex, while RING1 may rather act as a modulator of RNF2/RING2 activity
RuvB-like 1 (RUVBL1, UniProt Q9Y265), EC 3.6.4.12. Possesses single-stranded DNA-stimulated ATPase and ATP-dependent DNA helicase (3' to 5') activity; hexamerization is thought to be critical for ATP hydrolysis and adjacent subunits in the ring-like structure contribute to the ATPase activity. Component of the NuA4 histone acetyltransferase complex which is involved in transcriptional activation of select genes principally by acetylation of nucleosomal histones H4 and H2A. This modification may both alter nucleosome - DNA interactions and promote interaction of the modified histones with other proteins which positively regulate transcription. This complex may be required for the activation of transcriptional programs associated with oncogene and proto-oncogene mediated growth induction, tumor suppressor mediated growth arrest and replicative senescence, apoptosis, and DNA repair. The NuA4 complex ATPase and helicase activities seem to be, at least in part, contributed by the association of RUVBL1 and RUVBL2 with EP400. NuA4 may also play a direct role in DNA repair when recruited to sites of DNA damage. Proposed core component of the chromatin remodeling INO80 complex which is involved in transcriptional regulation, DNA replication and probably DNA repair. Plays an essential role in oncogenic transformation by MYC and also modulates transcriptional activation by the LEF1/TCF1-CTNNB1 complex. Essential for cell proliferation. May be able to bind plasminogen at cell surface and enhance plasminogen activation.
Sentrin-specific protease 3 (SENP3, UniProt Q9H4L4), EC 3.4.22.68. Protease that releases SUMO2 and SUMO3 monomers from sumoylated substrates, but has only weak activity against SUMO1 conjugates. Deconjugates SUMO2 from MEF2D, which increases its transcriptional activation capability. Deconjugates SUMO2 and SUMO3 from CDCA8. Redox sensor that, when redistributed into nucleoplasm, can act as an effector to enhance HIF1A transcriptional activity by desumoylating EP300. Required for rRNA processing through deconjugation of SUMO2 and SUMO3 from nucleophosmin, NPM1. Plays a role in the regulation of sumoylation status of ZNF148. Functions as a component of the Five Friends of Methylated CHTOP (5FMC) complex; the 5FMC complex is recruited to ZNF148 by methylated CHTOP, leading to desumoylation of ZNF148 and subsequent transactivation of ZNF148 target genes.
Transcription initiation factor TFIID subunit 1 (TAF1, UniProt P21675), EC 2.3.1.48; 2.7.11.1. Largest component and core scaffold of the TFIID basal transcription factor complex. Contains novel N- and C-terminal Ser/Thr kinase domains which can autophosphorylate or transphosphorylate other transcription factors. Phosphorylates TP53 on 'Thr-55' which leads to MDM2-mediated degradation of TP53. Phosphorylates GTF2A1 and GTF2F1 on Ser residues. Possesses DNA- binding activity. Essential for progression of the G1 phase of the cell cycle
Transcription initiation factor TFIID subunit 4 (TAF4, UniProt O00268). Makes part of TFIID is a multimeric protein complex that plays a central role in mediating promoter responses to various activators and repressors. Potentiates transcriptional activation by the AF-2S of the retinoic acid, vitamin D3 and thyroid hormone
Transcription initiation factor TFIID subunit 6 (TAF6, UniProt P49848). TAFs are components of the transcription factor IID (TFIID) complex, PCAF histone acetylase complex and TBP-free TAFII complex (TFTC). TIIFD is multimeric protein complex that plays a central role in mediating promoter responses to various activators and repressors.
Transcription initiation factor TFIID subunit 7 (TAF7, UniProt Q15545). Functions as a component of the DNA-binding general transcription factor complex TFIID, a multimeric protein complex that plays a central role in mediating promoter responses to various activators and repressors. Present in both of the previously described TFIID species which either lack or contain TAFII30 (TFIID alpha and TFIID beta respectively).
Transcription initiation factor TFIID subunit 9 (TAF9, UniProt Q16594). Essential for cell viability. TAF9 and TAF9B are involved in transcriptional activation as well as repression of distinct but overlapping sets of genes. May have a role in gene regulation associated with apoptosis. TAFs are components of the transcription factor IID (TFIID) complex, the TBP-free TAFII complex (TFTC), the PCAF histone acetylase complex and the STAGA transcription coactivator-HAT complex. TFIID or TFTC are essential for the regulation of RNA polymerase II-mediated transcription.
Testis-expressed sequence 10 protein (TEX10, UniProt Q9NXF1). Functions as a component of the Five Friends of Methylated CHTOP (5FMC) complex; the 5FMC complex is recruited to ZNF148 by methylated CHTOP, leading to desumoylation of ZNF148 and subsequent transactivation of ZNF148 target genes.
WD repeat-containing protein 5 (WDR5, UniProt P61964). Contributes to histone modification. May position the N-terminus of histone H3 for efficient trimethylation at 'Lys-4'. As part of the MLL1/MLL complex it is involved in methylation and dimethylation at 'Lys-4' of histone H3. H3 'Lys-4' methylation represents a specific tag for epigenetic transcriptional activation. As part of the NSL complex it may be involved in acetylation of nucleosomal histone H4 on several lysine residues. May regulate osteoblasts differentiation.